A human disease entry

Genes
* DDX11 (DEAD/H-box helicase 11)

Pathways
* Cell cycle (hsa04110)

Networks
* Chromosome cohesion and segregation (nt06512)

The disease described above: Warsaw breakage syndrome
KEGG disease H00914
Category: Congenital malformation

Warsaw breakage syndrome is a cohesinopathy characterized by cellular defects in sister chromatid cohesion and hypersensitivity to agents that induce replication stress. It is caused by defective DDX11/ChlR1, a XPD helicase family member. In Warsaw breakage syndrome, features of Fanconi anemia (chromosomal breakage) and Roberts syndrome (sister chromatid cohesion defects) coexist, and individuals with this disorder show severe microcephaly, facial dysmorphy, pre- and post- natal growth retardation, and abnormal skin pigmentation.

Classification
* Human diseases in ICD-11 classification > 20 Developmental anomalies > Multiple developmental anomalies or syndromes > LD2F  Syndromes with multiple structural anomalies, without predominant body system involvement
* Pathway-based classification of diseases > Cellular processes > nt06512  Chromosome cohesion and segregation

Comment
* Fanconi anemia and Roberts syndrome are described in H00238 and H00572, respectively.

Cross-references
* ICD-11: LD2F.1Y
* OMIM: 613398

References
* van der Lelij P et al. Warsaw breakage syndrome, a cohesinopathy associated with mutations in the XPD helicase family member DDX11/ChlR1. Am J Hum Genet 86:262-6 (2010) doi:10.1016/j.ajhg.2010.01.008
* Wu Y et al. Biochemical characterization of warsaw breakage syndrome helicase. J Biol Chem 287:1007-21 (2012) doi:10.1074/jbc.M111.276022
